Pentose phosphate pathway in Clostridium botulinum (strain Alaska E43 / Type E3)

Class: Carbohydrate degradation

Sub-pathway: D-glyceraldehyde 3-phosphate and beta-D-fructose 6-phosphate from D-ribose 5-phosphate and D-xylulose 5-phosphate (non-oxidative stage)
Step 2 of 3: Transaldolase, gene tal (CLH_1499), UniProt B2V0J9, EC 2.2.1.2
  D-sedoheptulose 7-phosphate + D-glyceraldehyde 3-phosphate = D-erythrose 4-phosphate + beta-D-fructose 6-phosphate [RHEA:17053]
  Location: Cytoplasm
  Evidence for the pathway: by sequence model
